OR10A5 (Homo sapiens): relations recorded in Comparative Toxicogenomics Database
This database curates links between chemicals and genes. Its gene-to-gene pairs are inferred by rule, often only because both genes are linked to the same chemical, so the cited papers may not show a direct effect.

OR10A5 is affected by Arsenic Trioxide [PMID 20458559]; CGP 52608 [PMID 28238834]; benzo[a]pyrene [PMID 27901495]; fonofos [PMID 22847954]; parathion [PMID 22847954]; silicon dioxide [PMID 25895662]; terbufos [PMID 22847954].
OR10A5 is in a complex with RORA.